Organism: Rattus norvegicus
Source: iPTMnet
Note: the organism is that of the substrates

Substrates (phosphorylation sites) (3):
- Lyn (LYN proto-oncogene, Src family tyrosine kinase): Y508 (UniProt); PMID 22673903
- Prag1 (PEAK1 related kinase activating pseudokinase 1): Y238 (UniProt); Y343 (UniProt); Y391 (UniProt); PMID 27116701, 21873224
- Src (SRC proto-oncogene, non-receptor tyrosine kinase): Y530 (UniProt); PMID 26026271

Enzyme: CSK
